MED26 (Homo sapiens): relations recorded in Comparative Toxicogenomics Database
This database curates links between chemicals and genes. Its gene-to-gene pairs are inferred by rule, often only because both genes are linked to the same chemical, so the cited papers may not show a direct effect.

MED26 has its expression controlled by INS [PMID 28628672].
MED26 has its state changed by OGA.
MED26 is affected by (-)-epigallocatechin 3-gallate [PMID 22079256]; 3-isobutyl-1-methyl-7H-xanthine [PMID 28628672]; Aflatoxin B2 alpha [PMID 30157460]; Arsenic [PMID 25304211]; FR900359 [PMID 37730182]; N(alpha)-methyl-L-tryptophan [PMID 31054353]; Zinc deficiency [PMID 18593933]; acrylamide [PMID 32763439]; aristolochic acid A [PMID 33212167]; atrazine [PMID 22378314]; benzo[a]pyrene [PMID 27901495]; bisphenol A [PMID 28628672, 31601247]; butanal [PMID 26079696]; caffeine [PMID 35688186]; copper(II) sulfate [PMID 19549813]; coumarin [PMID 35688186]; dexamethasone [PMID 28628672]; diazinon [PMID 22964155]; enzyme inhibitor [PMID 23301498]; formaldehyde [PMID 20655997, 23649840]; indometacin [PMID 28628672]; paracetamol [PMID 21420995, 26690555, 29067470]; potassium chromate [PMID 22079256]; quercetin [PMID 21632981, 35688186]; tert-butyl hydroperoxide [PMID 15336504].
MED26 is affected by urethane [PMID 28818685]; valproic acid [PMID 25979313].